Aicda: innate immunity interactions
Curated in InnateDB. Organism: Mus musculus.

Aicda physically associates with Exosc3 (physical association). anti bait coimmunoprecipitation, B cell, spleen, PMID 21255825
Aicda physically associates with Exosc5 (physical association). anti bait coimmunoprecipitation, B cell, spleen, PMID 21255825
Aicda physically associates with HSPA8 (physical association). coimmunoprecipitation, epithelial cell, cervical cancer cell line, PMID 15634916
Aicda physically associates with PRKDC (physical association). coimmunoprecipitation, epithelial cell, cervical cancer cell line, PMID 15634916
Aicda physically associates with PRKDC (physical association). coimmunoprecipitation, epithelial cell, embryonic kidney cell line, PMID 15634916
Aicda physically associates with PRKDC in the nucleus (physical association). coimmunoprecipitation, epithelial cell, embryonic kidney cell line, PMID 15634916
Aicda physically associates with Prkdc (physical association). coimmunoprecipitation, epithelial cell, pre-B-lymphocyte cell line, PMID 15634916
Aicda physically associates with SLC25A6 (physical association). coimmunoprecipitation, epithelial cell, cervical cancer cell line, PMID 15634916
Aicda physically associates with TUBB4B (physical association). coimmunoprecipitation, epithelial cell, cervical cancer cell line, PMID 15634916
Irf4 physically associates with Aicda promoter (physical association). chromatin immunoprecipitation assay, B cell, PMID 22370718
Stat3 physically associates with Aicda promoter (physical association). chromatin immunoprecipitation assay, B cell, PMID 22370718